MEMO1: pathway-derived functional interactions
Reactome functional interaction network. Organism: Homo sapiens.

- MEMO1 is functionally linked, without direction, to [same complex, shared input] BTC, DIAPH1, EGF, EGFR, ERBB2, ERBB3, ERBB4, EREG, HBEGF, NRG1, NRG2, NRG4, RHOA.